AM 3506
Rattus norvegicus, Comparative Toxicogenomics Database, MeSH C556520

AM 3506 results in decreased activity of protein:
- Faah (PMID 26558620)
